JWS Online model nyabadza3-user-5


nyabadza3

Modelling HIV/AIDS in the presence of an HIV testing and screening campaign.

  • F Nyabadza
  • Z Mukandavire
J. Theor. Biol. 2011; 280 (1): 167-179
Abstract
Preventing and managing the HIV/AIDS epidemic in South Africa will dominate the next decade and beyond. Reduction of new HIV infections by implementing a comprehensive national HIV prevention programme at a sufficient scale to have real impact remains a priority. In this paper, a deterministic HIV/AIDS model that incorporates condom use, screening through HIV counseling and testing (HCT), regular testing and treatment as control strategies is proposed with the objective of quantifying the effectiveness of HCT in preventing new infections and predicting the long-term dynamics of the epidemic. It is found that a backward bifurcation occurs if the rate of screening is below a certain threshold, suggesting that the classical requirement for the basic reproduction number to be below unity though necessary, is not sufficient for disease control in this case. The global stabilities of the equilibria under certain conditions are determined in terms of the model reproduction number R(0). Numerical simulations are performed and the model is fitted to data on HIV prevalence in South Africa. The effects of changes in some key epidemiological parameters are investigated. Projections are made to predict the long-term dynamics of the disease. The epidemiological implications of such projections on public health planning and management are discussed.

Compartments (id, dimensions, size)
default 0.0 1.0
Species (id, initial quantity, compartment)
An Unscreened AIDS 20000.0 default
As Screened AIDS 0.0 default
EXT EXT 1.0 default
Ins Unscreened HIV infected 145000.0 default
Is Screened HIV infected 0.0 default
It Treated HIV infected 0.0 default
Sn Unscreened susceptible 18373000.0 default
Ss Screened susceptible 0.0 default

Reactions (id, equation, then rate law)
v_1 EXT = Sn

Pi_n
v_10 v_10 Ins = An

Rho_1 * Ins
v_11 Ss = Is

p * (1 - Psi) * Lambda * Ss
v_12 Is = EXT

Mu * Is
v_13 Is = It

Sigma * Is
v_14 Is = As

Rho_2 * Is
v_15 It = EXT

Mu * It
v_16 It = As

Rho_3 * It
v_17 An = EXT

Mu * An
v_18 An = EXT

Delta_1 * An
v_19 As = EXT

Mu * As
v_2 Sn = Ins

Lambda * Sn
v_20 As = EXT

Delta_2 * As
v_3 Sn = EXT

Mu * Sn
v_4 Sn = Ss

k * Sn
v_5 EXT = Ss

Pi_s
v_6 Ss = Ins

q * (1 - Psi) * Lambda * Ss
v_7 Ss = EXT

Mu * Ss
v_8 Ins = EXT

Mu * Ins
v_9 Ins = Is

k * Ins

Global parameters

Id Value
Beta 0.4584
Delta_1 0.293
Delta_2 0.3379
Eta_1 0.7203
Eta_2 1.3785
Lambda 0.0
Mu 0.032
Phi_1 0.1
Phi_2 0.000073471
Pi_n 920540.0
Pi_s 750000.0
Psi 0.2915
Rho_1 0.2372
Rho_2 0.1828
Rho_3 0.13
Sigma 0.0655
Theta 0.1605
c 1.5892
k 0.0388
m 45.1202
p 0.1
people_with_HIV 0.0
q 0.9

Local parameters

Id Value Reaction

Assignment rules

people_with_HIV = Ins + Is + It
Lambda = c * (1.0 - Theta) * Beta * exp(-m * (Delta_1 * An + Delta_2 * As) / (Sn + Ss + Ins + Is + It + An + As)) * ((Ins + Eta_1 * (Is + Phi_1 * It) + Eta_2 * (An + Phi_2 * As)) / (Sn + Ss + Ins + Is + It + An + As))

Rate rules

Algebraic rules

Trigger Assignments